A KEGG ortholog group

Functional classification
* KEGG Orthology (KO) > Brite Hierarchies > Protein families: signaling and cellular processes > Exosome
* Exosome > Exosomal proteins > Exosomal proteins of breast cancer cells

The ortholog described above: cellular retinoic acid-binding protein 2
KEGG ortholog K17289
Symbol: CRABP2

Genes in model organisms
* Homo sapiens (human): CRABP2
* Mus musculus (house mouse): Crabp2
* Rattus norvegicus (rat): Crabp2
* Danio rerio (zebrafish): crabp2a, crabp2b

References
* Sessler RJ and Noy N. A ligand-activated nuclear localization signal in cellular retinoic acid binding protein-II. Mol Cell 18:343-53 (2005) PMID:15866176
* Delva L et al. Physical and functional interactions between cellular retinoic acid binding protein II and the retinoic acid-dependent nuclear complex. Mol Cell Biol 19:7158-67 (1999) PMID:10490651
